Pathway figure: Synthesis and Significance of Arachidonic Acid, a Substrate for Cyclooxygenases, Lipoxygenases, and Cytochrome P450 Pathways in the Tumorigenesis of Glioblastoma Multiforme, Including a Pan-Cancer Comparative Analysis
Paper: Synthesis and Significance of Arachidonic Acid, a Substrate for Cyclooxygenases, Lipoxygenases, and Cytochrome P450 Pathways in the Tumorigenesis of Glioblastoma Multiforme, Including a Pan-Cancer Comparative Analysis. Jan Korbecki, et al. Cancers (Basel). 2023 Feb;15(3):946. PMC9913267, F3
Possible Homo sapiens genes, matched automatically to the figure's text: MT-CO1, PGF, PGC, PTGR1, PTGR2

Caption: COX pathway. After release by PLA2, ARA C20:4n-6 is converted into prostanoids with COX. It is transformed into PGH2 with either COX-1 or COX-2. Then, this prostaglandin is transformed into other prostaglandins (PGE2, PGD2, PGI2, and PGF2α) or TxA2 by the respective synthases. These lipid mediators undergo further transformations. TxA2 is unstable and undergoes a spontaneous transformation into TxB2. Similarly, PGD2 undergoes spontaneous transformation to PGJ2—this prostaglandin can then be transformed into 15-deoxy-Δ12,14-PGJ2 (15d-PGJ2) or Δ12-PGJ2. PGE2 can be transformed into PGA2, and then into PGC2 and PGB2. Prostanoids also undergo degradation. The figure shows an example of PGE2, which undergoes inactivation by oxidation with 15-PGDH and reduction with PTGR1/2. PGE2 can also undergo degradation by β-oxidation and ω-oxidation, followed by the action of 15-PGDH and PTGR1/2. The resulting degradation product is PGE2, which is removed from the body. ↑—higher expression of given enzymes in GBM tumor relative to healthy tissue; ↓—lower expression of given enzymes in GBM tumor relative to healthy tissue.
